Arsenic Trioxide (part 2 of 5)
Rattus norvegicus, Comparative Toxicogenomics Database, MeSH D000077237

- NEAT1 mRNA affects the reaction [Arsenic Trioxide affects the expression of IL6 mRNA] (PMID 32096187)
- NEAT1 mRNA affects the reaction [Arsenic Trioxide affects the expression of IL6 protein] (PMID 32096187)
- Nicorandil inhibits the reaction [Arsenic Trioxide results in increased expression of IL6 protein] (PMID 38741475)
- NR3C1 promotes the reaction [Diosgenin inhibits the reaction [Arsenic Trioxide results in increased expression of and results in increased secretion of IL6 protein]] (PMID 39059093)
- Phloretin inhibits the reaction [Arsenic Trioxide results in increased expression of IL6 protein] (PMID 34037972)
- trans-sodium crocetinate inhibits the reaction [Arsenic Trioxide results in increased expression of IL6 protein] (PMID 33173984)
- Arsenic Trioxide inhibits the reaction [[Glucose co-treated with Lipopolysaccharides] results in increased secretion of INS1 protein] (PMID 30660605)
- Lenalidomide inhibits the reaction [Arsenic Trioxide inhibits the reaction [[Glucose co-treated with Lipopolysaccharides] results in increased secretion of INS1 protein]] (PMID 30660605)
- N-(1,2,3,5,6,7-hexahydro-S-indacen-4-ylcarbamoyl)-4-(2-hydroxy-2-propanyl)-2-furansulfonamide inhibits the reaction [Arsenic Trioxide inhibits the reaction [[Glucose co-treated with Lipopolysaccharides] results in increased secretion of INS1 protein]] (PMID 30660605)
- Taurine inhibits the reaction [Arsenic Trioxide inhibits the reaction [[Glucose co-treated with Lipopolysaccharides] results in increased secretion of INS1 protein]] (PMID 30660605)
- Arsenic Trioxide affects the expression of and affects the phosphorylation of JAK1 protein (PMID 38741475)
- Nicorandil affects the reaction [Arsenic Trioxide affects the expression of and affects the phosphorylation of JAK1 protein] (PMID 38741475)
- Arsenic Trioxide promotes the reaction [Berberine affects the localization of JUN protein] (PMID 18294404)
- crocin inhibits the reaction [Arsenic Trioxide results in decreased expression of KEAP1 protein] (PMID 32920515)
- Diosgenin inhibits the reaction [Arsenic Trioxide results in increased expression of LDHA protein] (PMID 39059093)
- Riboflavin inhibits the reaction [Arsenic Trioxide results in increased expression of MAP1LC3A mRNA] (PMID 34062077)
- dapagliflozin inhibits the reaction [Arsenic Trioxide results in increased expression of MAP1LC3B protein] (PMID 38070468)
- [ferrostatin-1 co-treated with Arsenic Trioxide] results in increased lipidation of MAP1LC3B protein (PMID 35195477)
- MAP1LC3B protein affects the reaction [Arsenic Trioxide results in decreased expression of SQSTM1 protein] (PMID 29111283)
- MAP1LC3B protein affects the reaction [Arsenic Trioxide results in increased lipidation of MAP1LC3B protein] (PMID 29111283)
- 2-(2-amino-3-methoxyphenyl)-4H-1-benzopyran-4-one inhibits the reaction [Arsenic Trioxide results in increased phosphorylation of MAPK1 protein] (PMID 24531206)
- Acetylcysteine inhibits the reaction [Arsenic Trioxide results in increased phosphorylation of MAPK1 protein] (PMID 21145380)
- Arsenic Trioxide results in decreased phosphorylation of and results in decreased activity of MAPK1 protein (PMID 23832679)
- Arsenic Trioxide results in increased phosphorylation of and results in increased activity of MAPK1 protein (PMID 23542815)
- HTS 466284 inhibits the reaction [Arsenic Trioxide results in increased phosphorylation of and results in increased activity of MAPK1 protein] (PMID 23542815)
- Phloretin inhibits the reaction [Arsenic Trioxide results in decreased expression of MAPK1 mRNA] (PMID 34037972)
- 2-(2-amino-3-methoxyphenyl)-4H-1-benzopyran-4-one inhibits the reaction [Arsenic Trioxide results in increased phosphorylation of MAPK3 protein] (PMID 24531206)
- Acetylcysteine inhibits the reaction [Arsenic Trioxide results in increased phosphorylation of MAPK3 protein] (PMID 21145380)
- Arsenic Trioxide results in decreased phosphorylation of and results in decreased activity of MAPK3 protein (PMID 23832679)
- Arsenic Trioxide results in increased phosphorylation of and results in increased activity of MAPK3 protein (PMID 23542815)
- HTS 466284 inhibits the reaction [Arsenic Trioxide results in increased phosphorylation of and results in increased activity of MAPK3 protein] (PMID 23542815)
- Phloretin inhibits the reaction [Arsenic Trioxide results in decreased expression of MAPK3 mRNA] (PMID 34037972)
- Acetylcysteine inhibits the reaction [Arsenic Trioxide results in increased phosphorylation of MAPK8 protein] (PMID 21145380)
- Phloretin inhibits the reaction [Arsenic Trioxide results in increased expression of MAPK8 mRNA] (PMID 34037972)
- pyrazolanthrone inhibits the reaction [Arsenic Trioxide results in increased phosphorylation of MAPK8 protein] (PMID 27174766)
- Acetylcysteine inhibits the reaction [Arsenic Trioxide results in increased phosphorylation of MAPK9 protein] (PMID 21145380)
- pyrazolanthrone inhibits the reaction [Arsenic Trioxide results in increased phosphorylation of MAPK9 protein] (PMID 27174766)
- dapagliflozin inhibits the reaction [Arsenic Trioxide results in decreased expression of MDM2 mRNA] (PMID 38070468)
- pifithrin inhibits the reaction [Arsenic Trioxide results in increased expression of MDM2 mRNA] (PMID 17487067)
- salvianolic acid A inhibits the reaction [Arsenic Trioxide results in increased expression of MFN1 protein] (PMID 29867492)
- salvianolic acid A inhibits the reaction [Arsenic Trioxide results in increased expression of MFN2 protein] (PMID 29867492)
- dapagliflozin inhibits the reaction [Arsenic Trioxide results in increased expression of MIR122 mRNA] (PMID 38070468)
- Nicorandil inhibits the reaction [Arsenic Trioxide results in increased expression of MIR132 mRNA] (PMID 38741475)
- Febuxostat inhibits the reaction [Arsenic Trioxide results in increased expression of MIR181A-1 mRNA] (PMID 37689273)
- dapagliflozin inhibits the reaction [Arsenic Trioxide results in increased expression of MIR21 mRNA] (PMID 38070468)
- Febuxostat inhibits the reaction [Arsenic Trioxide results in decreased expression of MIR23B mRNA] (PMID 37689273)
- Arsenic Trioxide promotes the reaction [Berberine results in decreased expression of MMP14 protein] (PMID 18294404)
- Arsenic Trioxide promotes the reaction [Berberine results in decreased activity of MMP2 protein] (PMID 18294404)
- Arsenic Trioxide promotes the reaction [Berberine results in decreased expression of MMP2 protein] (PMID 18294404)
- Berberine promotes the reaction [Arsenic Trioxide results in decreased activity of MMP2 protein] (PMID 18294404)
- dapagliflozin inhibits the reaction [Arsenic Trioxide results in increased activity of MPO protein] (PMID 38070468)
- Febuxostat inhibits the reaction [Arsenic Trioxide results in increased expression of MPO protein] (PMID 37689273)
- Taurine inhibits the reaction [Arsenic Trioxide results in increased expression of MPO protein] (PMID 30660605)
- dapagliflozin inhibits the reaction [Arsenic Trioxide results in increased phosphorylation of MTOR protein] (PMID 38070468)
- Arsenic Trioxide promotes the reaction [Berberine affects the localization of MYC protein] (PMID 18294404)
- NEAT1 mRNA affects the reaction [Arsenic Trioxide affects the expression of TNF mRNA] (PMID 32096187)
- NEAT1 mRNA affects the reaction [Arsenic Trioxide affects the expression of TNF protein] (PMID 32096187)
- Phloretin inhibits the reaction [Arsenic Trioxide results in increased expression of NFATC1 mRNA] (PMID 34037972)
- Phloretin inhibits the reaction [Arsenic Trioxide results in increased expression of NFATC1 protein] (PMID 34037972)
- Acetylcysteine inhibits the reaction [Arsenic Trioxide results in increased expression of and affects the localization of NFE2L2 protein] (PMID 24634002)
- alpha-Tocopherol inhibits the reaction [Arsenic Trioxide results in decreased expression of NFE2L2 mRNA] (PMID 29297235)
- Arsenic Trioxide affects the expression of and affects the phosphorylation of NFE2L2 protein (PMID 38741475)
- Arsenic Trioxide results in increased expression of and affects the localization of NFE2L2 protein (PMID 24634002)
- Arsenic Trioxide results in increased phosphorylation of and affects the localization of NFE2L2 protein (PMID 29986281)
- Ascorbic Acid inhibits the reaction [Arsenic Trioxide results in decreased expression of NFE2L2 mRNA] (PMID 29297235)
- Buthionine Sulfoximine promotes the reaction [Arsenic Trioxide results in increased expression of and affects the localization of NFE2L2 protein] (PMID 24634002)
- crocin inhibits the reaction [Arsenic Trioxide results in decreased expression of NFE2L2 protein] (PMID 32920515)
- eriodictyol promotes the reaction [Arsenic Trioxide results in increased expression of NFE2L2 mRNA] (PMID 28978146)
- eriodictyol promotes the reaction [Arsenic Trioxide results in increased expression of NFE2L2 protein] (PMID 28978146)
- Nicorandil affects the reaction [Arsenic Trioxide affects the expression of and affects the phosphorylation of NFE2L2 protein] (PMID 38741475)
- oxymatrine promotes the reaction [Arsenic Trioxide results in increased expression of NFE2L2 protein] (PMID 27713174)
- Resveratrol inhibits the reaction [Arsenic Trioxide results in decreased expression of NFE2L2 mRNA] (PMID 24327821)
- Arsenic Trioxide results in increased phosphorylation of and results in increased degradation of NFKBIA protein (PMID 27664319)
- Febuxostat inhibits the reaction [Arsenic Trioxide results in decreased expression of NFKBIA protein] (PMID 37689273)
- [Arsenic Trioxide co-treated with Lipopolysaccharides] results in increased expression of NLRP3 protein (PMID 30660605)
- Febuxostat inhibits the reaction [Arsenic Trioxide results in increased expression of NLRP3 protein] (PMID 37689273)
- N-(1,2,3,5,6,7-hexahydro-S-indacen-4-ylcarbamoyl)-4-(2-hydroxy-2-propanyl)-2-furansulfonamide inhibits the reaction [[Arsenic Trioxide co-treated with Lipopolysaccharides] results in increased expression of NLRP3 protein] (PMID 30660605)
- Taurine inhibits the reaction [[Arsenic Trioxide co-treated with Lipopolysaccharides] results in increased expression of NLRP3 protein] (PMID 30660605)
- Taurine inhibits the reaction [Arsenic Trioxide results in increased expression of NLRP3 protein] (PMID 30660605)
- Nicorandil inhibits the reaction [Arsenic Trioxide results in decreased expression of NOS3 protein] (PMID 38741475)
- dapagliflozin inhibits the reaction [Arsenic Trioxide results in increased activity of NOX1 protein] (PMID 38070468)
- Febuxostat inhibits the reaction [Arsenic Trioxide results in increased expression of NOX1 protein] (PMID 37689273)
- Nicorandil inhibits the reaction [Arsenic Trioxide results in increased expression of NOX1 protein] (PMID 38741475)
- crocin inhibits the reaction [Arsenic Trioxide results in decreased expression of NQO1 protein] (PMID 32920515)
- Cholesterol, Dietary promotes the reaction [Arsenic Trioxide results in decreased expression of NR1H2 protein] (PMID 21851829)
- Diosgenin inhibits the reaction [Arsenic Trioxide results in decreased expression of and results in increased degradation of NR3C1 protein] (PMID 39059093)
- Arsenic Trioxide promotes the reaction [Berberine results in decreased expression of ODC1 protein] (PMID 18294404)
- salvianolic acid A inhibits the reaction [Arsenic Trioxide results in increased expression of OPA1 protein] (PMID 29867492)
- Acetylcysteine inhibits the reaction [Arsenic Trioxide results in increased cleavage of PARP1 protein] (PMID 24634002)
- salvianolic acid A inhibits the reaction [Arsenic Trioxide results in increased expression of PARP1 protein] (PMID 28391263)
- pifithrin inhibits the reaction [Arsenic Trioxide results in increased expression of PCNA mRNA] (PMID 17487067)
- Diosgenin inhibits the reaction [Arsenic Trioxide results in decreased expression of PECAM1 protein] (PMID 39059093)
- dapagliflozin inhibits the reaction [Arsenic Trioxide results in increased phosphorylation of PIK3R1 protein] (PMID 38070468)
- Taurine inhibits the reaction [Arsenic Trioxide results in decreased expression of PINK1 protein] (PMID 30551535)
- Nicorandil inhibits the reaction [Arsenic Trioxide results in increased expression of PPARG protein] (PMID 38741475)
- Nicorandil inhibits the reaction [Arsenic Trioxide results in increased expression of PPARGC1A mRNA] (PMID 38741475)
- salvianolic acid A inhibits the reaction [Arsenic Trioxide results in decreased expression of PPARGC1A protein] (PMID 29867492)
- Phloretin inhibits the reaction [Arsenic Trioxide results in increased expression of PPP3CA protein] (PMID 34037972)
- Arsenic Trioxide affects the expression of and affects the phosphorylation of PRKAA1 protein (PMID 38741475)
- Nicorandil affects the reaction [Arsenic Trioxide affects the expression of and affects the phosphorylation of PRKAA1 protein] (PMID 38741475)
- Arsenic Trioxide promotes the reaction [Berberine results in decreased activity of PRKCA protein] (PMID 18294404)
- Arsenic Trioxide promotes the reaction [Berberine results in decreased activity of PRKCE protein] (PMID 18294404)
- Taurine inhibits the reaction [Arsenic Trioxide results in decreased expression of PRKN protein] (PMID 30551535)
- [Arsenic Trioxide co-treated with Curcumin] inhibits the reaction [Cisplatin results in increased expression of PTCH1 mRNA] (PMID 31612257)
- Arsenic Trioxide inhibits the reaction [Cisplatin results in increased expression of PTCH1 mRNA] (PMID 31612257)
- dapagliflozin inhibits the reaction [Arsenic Trioxide results in decreased expression of PTEN mRNA] (PMID 38070468)
- Febuxostat inhibits the reaction [Arsenic Trioxide results in increased expression of PTGS2 protein] (PMID 37689273)
- Nicorandil inhibits the reaction [Arsenic Trioxide results in increased expression of PTGS2 protein] (PMID 38741475)
- Febuxostat inhibits the reaction [Arsenic Trioxide results in increased expression of PYCARD protein] (PMID 37689273)
- Phloretin inhibits the reaction [Arsenic Trioxide results in decreased expression of RAF1 mRNA] (PMID 34037972)
- 2-(4-morpholinyl)-8-phenyl-4H-1-benzopyran-4-one inhibits the reaction [Arsenic Trioxide affects the localization of RELA protein] (PMID 27664319)
- Apigenin inhibits the reaction [[Arsenic Trioxide results in increased abundance of Arsenic] which results in increased expression of RELA protein] (PMID 37730986)
- [Arsenic Trioxide results in increased abundance of Arsenic] which results in increased expression of RELA protein (PMID 37730986)
- boric acid inhibits the reaction [Arsenic Trioxide results in increased expression of RELA mRNA] (PMID 30368975)
- boric acid inhibits the reaction [Arsenic Trioxide results in increased expression of RELA protein] (PMID 30368975)
- crocin inhibits the reaction [Arsenic Trioxide results in increased expression of RELA protein] (PMID 32920515)
- Febuxostat inhibits the reaction [Arsenic Trioxide results in increased expression of RELA protein] (PMID 37689273)
- Phloretin inhibits the reaction [Arsenic Trioxide affects the localization of RELA protein] (PMID 34037972)
- polydatin inhibits the reaction [Arsenic Trioxide results in increased expression of RELA mRNA] (PMID 29130132)
- trans-sodium crocetinate inhibits the reaction [Arsenic Trioxide results in increased expression of RELA protein] (PMID 33173984)
- 2-(2-amino-3-methoxyphenyl)-4H-1-benzopyran-4-one inhibits the reaction [Arsenic Trioxide results in decreased expression of RUNX2] (PMID 24531206)
- [Arsenic Trioxide co-treated with Curcumin] inhibits the reaction [Cisplatin results in increased expression of SHH mRNA] (PMID 31612257)
- Arsenic Trioxide inhibits the reaction [Cisplatin results in increased expression of SHH mRNA] (PMID 31612257)
- Febuxostat inhibits the reaction [Arsenic Trioxide results in decreased expression of SIRT1 mRNA] (PMID 37689273)
- Metformin promotes the reaction [Arsenic Trioxide results in increased expression of SIRT1 protein] (PMID 31332900)
- Nicorandil inhibits the reaction [Arsenic Trioxide results in decreased expression of SIRT1 protein] (PMID 38741475)
- trans-sodium crocetinate inhibits the reaction [Arsenic Trioxide results in decreased expression of SIRT1 protein] (PMID 33173984)
- [Arsenic Trioxide co-treated with Metformin] results in increased expression of SIRT3 protein (PMID 30385301)
- Nicorandil inhibits the reaction [Arsenic Trioxide results in decreased expression of SIRT3 mRNA] (PMID 38741475)
- SLC2A1 protein results in increased import of Arsenic Trioxide (PMID 17064664)
- [Arsenic Trioxide co-treated with Curcumin] inhibits the reaction [Cisplatin results in increased expression of SMO mRNA] (PMID 31612257)
- Arsenic Trioxide inhibits the reaction [Cisplatin results in increased expression of SMO mRNA] (PMID 31612257)
- dapagliflozin inhibits the reaction [Arsenic Trioxide results in decreased expression of SOCS3 mRNA] (PMID 38070468)
- dapagliflozin inhibits the reaction [Arsenic Trioxide results in decreased expression of SOCS3 protein] (PMID 38070468)
- ferrostatin-1 inhibits the reaction [Arsenic Trioxide results in increased expression of SQSTM1 protein] (PMID 35195477)
- Taurine inhibits the reaction [Arsenic Trioxide results in increased expression of SQSTM1 protein] (PMID 30551535)
- 4-(4-fluorophenyl)-2-(4-hydroxyphenyl)-5-(4-pyridyl)imidazole inhibits the reaction [Arsenic Trioxide results in increased phosphorylation of and affects the localization of STAT3 protein] (PMID 27174766)
- alpha-cyano-(3,4-dihydroxy)-N-benzylcinnamide inhibits the reaction [Arsenic Trioxide results in increased phosphorylation of STAT3 protein] (PMID 27174766)
- Arsenic Trioxide affects the expression of and affects the phosphorylation of STAT3 protein (PMID 38741475)
- Arsenic Trioxide results in increased phosphorylation of and affects the localization of STAT3 protein (PMID 27174766)
- dapagliflozin inhibits the reaction [Arsenic Trioxide results in increased phosphorylation of STAT3 protein] (PMID 38070468)
- Nicorandil affects the reaction [Arsenic Trioxide affects the expression of and affects the phosphorylation of STAT3 protein] (PMID 38741475)
- pyrazolanthrone inhibits the reaction [Arsenic Trioxide results in increased phosphorylation of and affects the localization of STAT3 protein] (PMID 27174766)
- Diosgenin inhibits the reaction [Arsenic Trioxide results in increased expression of TAGLN protein] (PMID 39059093)
- Nicorandil inhibits the reaction [Arsenic Trioxide results in decreased expression of TFAM mRNA] (PMID 38741475)
- [Arsenic Trioxide co-treated with Curcumin] inhibits the reaction [Cisplatin results in increased expression of TGFB1 mRNA] (PMID 31612257)
- Arsenic Trioxide inhibits the reaction [Cisplatin results in increased expression of TGFB1 mRNA] (PMID 31612257)
- Febuxostat inhibits the reaction [Arsenic Trioxide results in increased expression of TGFB1 protein] (PMID 37689273)
- Febuxostat inhibits the reaction [Arsenic Trioxide results in increased expression of TLR4 mRNA] (PMID 37689273)
- [Arsenic Trioxide co-treated with Lipopolysaccharides] results in increased expression of TNF protein (PMID 30660605)
- Arsenic Trioxide inhibits the reaction [Ceruletide results in increased expression of TNF mRNA] (PMID 17517186)
- boric acid inhibits the reaction [Arsenic Trioxide results in increased expression of TNF mRNA] (PMID 30368975)
- boric acid inhibits the reaction [Arsenic Trioxide results in increased expression of TNF protein] (PMID 30368975)
- crocin inhibits the reaction [Arsenic Trioxide results in increased expression of TNF mRNA] (PMID 32920515)
- crocin inhibits the reaction [Arsenic Trioxide results in increased expression of TNF protein] (PMID 32920515)
- dapagliflozin inhibits the reaction [Arsenic Trioxide results in increased expression of TNF protein] (PMID 38070468)
- Febuxostat inhibits the reaction [Arsenic Trioxide results in increased expression of TNF protein] (PMID 37689273)
- [Folic Acid co-treated with Vitamin B 12] inhibits the reaction [Arsenic Trioxide results in increased expression of TNF protein] (PMID 16214333)
- Lenalidomide inhibits the reaction [[Arsenic Trioxide co-treated with Lipopolysaccharides] results in increased expression of TNF protein] (PMID 30660605)
- Nicorandil inhibits the reaction [Arsenic Trioxide results in increased expression of TNF protein] (PMID 38741475)
- Phloretin inhibits the reaction [Arsenic Trioxide results in increased expression of TNF protein] (PMID 34037972)
- polydatin inhibits the reaction [Arsenic Trioxide results in increased expression of TNF mRNA] (PMID 29130132)
- Taurine inhibits the reaction [[Arsenic Trioxide co-treated with Lipopolysaccharides] results in increased expression of TNF protein] (PMID 30660605)
- Taurine inhibits the reaction [Arsenic Trioxide results in increased expression of TNF protein] (PMID 30660605)
- trans-sodium crocetinate inhibits the reaction [Arsenic Trioxide results in increased expression of TNF protein] (PMID 32919218, 33173984)
- 2-morpholin-4-yl-6-thianthren-1-yl-pyran-4-one inhibits the reaction [Arsenic Trioxide results in increased phosphorylation of TP53 protein] (PMID 23337567)
- dapagliflozin inhibits the reaction [Arsenic Trioxide results in increased expression of TP53 protein] (PMID 38070468)
- Nicorandil inhibits the reaction [Arsenic Trioxide results in increased expression of TP53 protein] (PMID 38741475)
- pifithrin inhibits the reaction [Arsenic Trioxide results in increased activity of TP53 protein] (PMID 17487067)
- polydatin inhibits the reaction [Arsenic Trioxide results in increased expression of TP53 mRNA] (PMID 29130132)
- Glutathione affects the reaction [Arsenic Trioxide results in decreased activity of TXNRD1 protein] (PMID 17640917)
- NADP affects the reaction [Arsenic Trioxide results in decreased activity of TXNRD1 protein] (PMID 17640917)
- Arsenic Trioxide promotes the reaction [VDAC1 protein binds to VDAC1 protein] (PMID 20937774)
- Nicorandil inhibits the reaction [Arsenic Trioxide results in increased expression of VEGFA protein] (PMID 38741475)
- Acetylcysteine inhibits the reaction [Arsenic Trioxide results in increased expression of XBP1 protein] (PMID 21145380)

Effects on cell and tissue processes:
- Arsenic Trioxide results in increased alkaline phosphatase activity, in Liver (PMID 23283742)
- naringenin inhibits the reaction [Arsenic Trioxide results in increased alkaline phosphatase activity], in Liver (PMID 23283742)
- alpha-Tocopherol inhibits the reaction [Arsenic Trioxide results in decreased antioxidant activity], in Myoblasts, Cardiac, Cell Line (PMID 29297235)
- Arsenic Trioxide results in decreased antioxidant activity, in Myoblasts, Cardiac, Cell Line (PMID 29297235)
- Ascorbic Acid inhibits the reaction [Arsenic Trioxide results in decreased antioxidant activity], in Myoblasts, Cardiac, Cell Line (PMID 29297235)
- Arsenic Trioxide results in increased apoptotic DNA fragmentation, in Skull, Cells, Cultured (PMID 23337567)
- [2-morpholin-4-yl-6-thianthren-1-yl-pyran-4-one co-treated with Arsenic Trioxide] results in increased apoptotic process, in Skull, Cells, Cultured (PMID 23337567)
- Acetylcysteine inhibits the reaction [Arsenic Trioxide results in increased apoptotic process], in Mesenteric Arteries, Myocytes, Smooth Muscle (PMID 19437134)
- Arsenic Trioxide results in increased apoptotic process, in Hepatocytes (PMID 12725324)
- Arsenic Trioxide results in increased apoptotic process, in Mesenteric Arteries, Myocytes, Smooth Muscle (PMID 19437134)
- Arsenic Trioxide results in increased apoptotic process, in Bone Marrow, Mesenchymal Stem Cells (PMID 20079407)
- Arsenic Trioxide results in increased apoptotic process, in Synovial Membrane, Cells (PMID 20889596)
- Arsenic Trioxide results in increased apoptotic process, in Myocytes, Cardiac, Cell Line (PMID 35195477)
- Arsenic Trioxide results in increased apoptotic process, in Brain, Cell Line, Tumor (PMID 29610575)
- Arsenic Trioxide results in increased apoptotic process, in Kidney (PMID 32919218)
- Arsenic Trioxide results in increased apoptotic process, in Myocytes, Cardiac (PMID 32920515)
- Arsenic Trioxide results in increased apoptotic process, in Embryo, Mammalian, Myocytes, Cardiac (PMID 34037972)
- crocin inhibits the reaction [Arsenic Trioxide results in increased apoptotic process], in Myocytes, Cardiac (PMID 32920515)
- ferrostatin-1 inhibits the reaction [Arsenic Trioxide results in increased apoptotic process], in Myocytes, Cardiac, Cell Line (PMID 35195477)
- Phloretin inhibits the reaction [Arsenic Trioxide results in increased apoptotic process], in Embryo, Mammalian, Myocytes, Cardiac (PMID 34037972)
- trans-sodium crocetinate inhibits the reaction [Arsenic Trioxide results in increased apoptotic process], in Kidney (PMID 32919218)
- Arsenic Trioxide results in decreased ATP biosynthetic process, in Heart Ventricles, Myocytes, Cardiac, Cell Line, Mitochondria (PMID 29867492)
- salvianolic acid A inhibits the reaction [Arsenic Trioxide results in decreased ATP biosynthetic process], in Heart Ventricles, Myocytes, Cardiac, Cell Line, Mitochondria (PMID 29867492)
- Arsenic Trioxide results in increased autophagosome assembly, in Testis (PMID 34062077)
- Riboflavin inhibits the reaction [Arsenic Trioxide results in increased autophagosome assembly], in Testis (PMID 34062077)
- Arsenic Trioxide results in decreased bone remodeling, in Osteoblasts (PMID 22465848)
- Arsenic Trioxide results in decreased calcium ion homeostasis, in Heart (PMID 28494415)
- [Arsenic Trioxide results in decreased calcium ion homeostasis] which results in increased abundance of Calcium, in Heart (PMID 28494415)
- Eugenol inhibits the reaction [Arsenic Trioxide results in decreased calcium ion homeostasis], in Heart (PMID 28494415)
- Eugenol inhibits the reaction [[Arsenic Trioxide results in decreased calcium ion homeostasis] which results in increased abundance of Calcium], in Heart (PMID 28494415)
- Arsenic Trioxide results in increased calcium ion transmembrane transport via high voltage-gated calcium channel, in Heart Ventricles, Muscle Cells (PMID 28521025)
- Resveratrol inhibits the reaction [Arsenic Trioxide results in increased calcium ion transmembrane transport via high voltage-gated calcium channel], in Heart Ventricles, Muscle Cells (PMID 28521025)
- Arsenic Trioxide affects cAMP metabolic process, in Heart (PMID 24327821)
- Resveratrol inhibits the reaction [Arsenic Trioxide affects cAMP metabolic process], in Heart (PMID 24327821)
- Apigenin inhibits the reaction [[[Arsenic Trioxide results in increased abundance of Arsenic] which results in decreased catalase activity] which results in decreased activity of CAT protein], in PC12 Cells (PMID 37730986)
- [Arsenic Trioxide results in increased abundance of Arsenic] which results in decreased catalase activity, in PC12 Cells (PMID 37730986)
- [[Arsenic Trioxide results in increased abundance of Arsenic] which results in decreased catalase activity] which results in decreased activity of CAT protein, in PC12 Cells (PMID 37730986)
- Arsenic Trioxide results in decreased cell cycle, in Hepatocytes (PMID 12725324)
- Arsenic Trioxide results in increased cell death, in Skull, Cells, Cultured (PMID 23337567)
- Arsenic Trioxide results in increased cell death, in Bone and Bones, Cell Line, Tumor (PMID 23337567)
- Arsenic Trioxide results in increased cell death, in Myocytes, Cardiac, Cell Line (PMID 27608960, 35195477)
- [Arsenic Trioxide results in increased cell death] which results in increased uptake of 7-aminoactinomycin D, in Myocytes, Cardiac, Cell Line (PMID 35195477)
- ferrostatin-1 inhibits the reaction [Arsenic Trioxide results in increased cell death], in Myocytes, Cardiac, Cell Line (PMID 35195477)
- ferrostatin-1 inhibits the reaction [[Arsenic Trioxide results in increased cell death] which results in increased uptake of 7-aminoactinomycin D], in Myocytes, Cardiac, Cell Line (PMID 35195477)
- hamaudol analog affects the reaction [Arsenic Trioxide results in increased cell death], in Myocytes, Cardiac, Cell Line (PMID 27608960)
- imperatorin affects the reaction [Arsenic Trioxide results in increased cell death], in Myocytes, Cardiac, Cell Line (PMID 27608960)
- Arsenic Trioxide results in decreased cell growth, in Pancreas, Insulin-Secreting Cells, Cell Line, Tumor (PMID 30660605)
- Arsenic Trioxide results in decreased cell growth, in Brain, Cell Line, Tumor (PMID 29610575)
- Arsenic Trioxide results in decreased cell population proliferation, in Myocytes, Cardiac, Cell Line (PMID 27608960)
- hamaudol analog affects the reaction [Arsenic Trioxide results in decreased cell population proliferation], in Myocytes, Cardiac, Cell Line (PMID 27608960)
- Arsenic Trioxide results in decreased cell redox homeostasis, in Plasma (PMID 30368975)
- [Arsenic Trioxide results in decreased cell redox homeostasis] which results in decreased abundance of Antioxidants, in Plasma (PMID 30368975)
- [Arsenic Trioxide results in decreased cell redox homeostasis] which results in increased abundance of Oxidants, in Plasma (PMID 30368975)
- boric acid inhibits the reaction [Arsenic Trioxide results in decreased cell redox homeostasis], in Plasma (PMID 30368975)
